# ETS2
Type: protein
Organism: Homo sapiens
Identifier: P15036
Protein name: Protein C-ets-2

Curated causal relations that act on it:
CAMK2A (Calcium/calmodulin-dependent protein kinase type II subunit alpha) down-regulates ETS2 by phosphorylation at Ser310 (LDVQRVPsFESFEDD), Ser246 (FPKSRLSsVSVTYCS), Ser313 (QRVPSFEsFEDDCSQ).
  Evidence (PMID 19182667; Homo sapiens): Camkii caused ets-2 phosphorylation.Serine 246, 310, and 313 were the targets. Camkii to phosphorylates ets-2, thus altering ets-2 binding to its downstream promoters

CDK10 (Cyclin-dependent kinase 10) destabilizes ETS2 by phosphorylation at Ser220 (PKGGLLDsMCPASTP), Ser225 (LDSMCPAsTPSVLSS).
  Evidence (PMID 24218572; Homo sapiens): Altogether, these results suggest that CDK10/cyclin M directly controls ETS2 degradation through the phosphorylation of these two serines.

KDM6A (Lysine-specific demethylase 6A) represses the expression of ETS2 by transcriptional regulation.
  Evidence (PMID 29736013; Homo sapiens): Our findings reveal a dual role for UTX in suppressing acute myeloid leukaemia via repression of oncogenic ETS and upregulation of tumor suppressive GATA programs. several ETS transcription factors, including Elf4, Etv6, Erg, Fli1, Ets2, Spi1 and Elk3 were upregulated immediately after Utx loss in the preleukaemic phase